MNXR148347: GDP-mannose:heteroglycan 3-alpha-D-mannosyltransferase

Reaction: GDP + 3-alpha-D-Mannosylheteroglycan = GDP-alpha-D-mannose + heteroglycan
Not balanced or not checked.
Compounds:
- GDP (MNXM1103285; chebi:58189), C10H12N5O11P2, charge -3, SMILES NC1=NC2=C(N=CN2[C@@H]2O[C@H](COP(=O)([O-])OP(=O)([O-])[O-])[C@@H](O)[C@H]2O)C(=O)N1
- 3-alpha-D-Mannosylheteroglycan (MNXM14516; keggC:C04098)
- GDP-alpha-D-mannose (MNXM1104188; chebi:57527), C16H23N5O16P2, charge -2, SMILES NC1=NC2=C(N=CN2[C@@H]2O[C@H](COP(=O)([O-])OP(=O)([O-])O[C@H]3O[C@H](CO)[C@@H](O)[C@H](O)[C@@H]3O)[C@@H](O)[C@H]2O)C(=O)N1
- heteroglycan (MNXM7418; chebi:16966)
EC numbers: 2.4.1.48 (heteroglycan alpha-mannosyltransferase)

The same reaction in each source database:
- KEGG R03769 (GDP-mannose:heteroglycan 3-alpha-D-mannosyltransferase): GDP-mannose + Heteroglycan <=> GDP + 3-alpha-D-Mannosylheteroglycan
- MetaCyc RXN-7992: GDP-alpha-D-mannose + heteroglycan = GDP + 3-(alpha-D-mannosyl)-heteroglycan
- ModelSEED rxn06480 (GDP-mannose:heteroglycan 3-alpha-D-mannosyltransferase; GDPmannose:heteroglycan 2-(or 3-)-alpha-D-mannosyltransferase; R03769): GDP-mannose + Heteroglycan = GDP + 3-alpha-D-Mannosylheteroglycan
- ModelSEED rxn24550 (GDP mannose alpha-mannosyltransferase; GDP-mannose:heteroglycan 2-(or 3-)-alpha-D-mannosyltransferase; RXN-7992.c; guanosine diphosphomannose-heteroglycan alpha-mannosyltransferase; heteroglycan alpha-mannosyltransferase): GDP-mannose + Heteroglycans = GDP + 3-Alpha-Mannosyl-Heteroglycans
